Organism: Homo sapiens

Regulation collected from pathway and interaction resources:
- STAT6 (Signal transducer and activator of transcription 6) regulates transcription of [this gene product] [PAZAR; PMID 21828071]
- Binding partners, no direction known: ARMC1 [HINT, IntAct; PMID 26871637, 25416956, 31515488]; MAGEA12 [HINT, IntAct; PMID 26871637, 25416956]

Intercellular roles and location: intracellular

Target: MTFR1L
Identifier: Q9H019
Protein name: Mitochondrial fission regulator 1-like